Branched chain amino acid, leucine-specific ABC transporter complex
Organism: Escherichia coli K-12
Complex Portal accession: CPX-4317
Also called: LIV-I system complex
Assembly: Heteropentamer

High-affinity branched-chain amino acid transport system, catalysing the uptake of the branched chain amino acids, such as L-leucine and the non-polar, aromatic amino acid, phenylalanine. Amino acids such as isoleucine and valine are not thought to bind with appreciable affinity. Member of the ATP-binding cassette (ABC) superfamily of transporters, prokaryote-type (PK-type) subfamily.

Properties: ATP-binding cassette (ABC) transporters are integral membrane proteins that actively transport molecules across the lipid membrane against a concentration gradient, using the energy derived from the hydrolysis of ATP. ABC transporters are composed of two transmembrane domains (TMDs) which are the integral membrane proteins and two nucleotide binding domain (NBDs) proteins associated with the TMDs on one side of the membrane. The TMDs form the transport channel and consist of several membrane-spanning alpha-helices. The NBDs bind and hydrolyse ATP. ATP binding induces conformational changes in the NBDs, forcing them into closer contact and forming the characteristic nucleotide sandwich dimer. This then causes a conformational change in the TMDs which results in the opening of the transport channel. The PK-type ABC transporters are importers that require additional periplasmic binding proteins to recruit substrates from the extracellular space and deliver them to the core transporter. Typically each component in PK-type ABC transporters is a separate protein, arising from an individual gene in an operon coding for the complete transporter.

Gene Ontology: ATPase activity (GO:0016887); ATP binding (GO:0005524); branched-chain amino acid transmembrane transporter activity (GO:0015658); branched-chain amino acid transport (GO:0015803); phenylalanine transport (GO:0015823); ATP-binding cassette (ABC) transporter complex, substrate-binding subunit-containing (GO:0055052); membrane (GO:0016020)

Components:
livK (Leucine-specific-binding protein, UniProt P04816), 1 copy
livG (High-affinity branched-chain amino acid transport ATP-binding protein LivG, UniProt P0A9S7), 1 copy
livH (High-affinity branched-chain amino acid transport system permease protein LivH, UniProt P0AEX7), 1 copy
livM (High-affinity branched-chain amino acid transport system permease protein LivM, UniProt P22729), 1 copy
livF (High-affinity branched-chain amino acid transport ATP-binding protein LivF, UniProt P22731), 1 copy

Ligands: L-Leucine (CHEBI:15603); L-phenylalanine (CHEBI:17295)
EC: 3.6.3
Evidence: biological system reconstruction evidence based on inference from background scientific knowledge used in manual assertion (ECO:0005547)
References: PMID 14702302, PMID 2195019, PMID 18634750, PMID 14672931